Kinetic measurements of one enzymatic reaction
Saccharomyces cerevisiae: yapsin 1 (EC 3.4.23.41), YPS1 (P32329). Source: Specificity and kinetic studies on the cleavage of various prohormone mono- and paired-basic residue sites by yeast aspartic protease 3 (PMID 8626758).
  forward direction; rate law Michaelis-Menten; recombinant; pH 4, 37 °C; kcat/Km(Dynorphin B (1-13)) 9.7e+05 M^-1 s^-1, Vmax 7.65e-13 ± 1.033e-13 mol/s, concentration(Dynorphin B (1-13)) 3.2e-05 to 0.000254 M, concentration(unknown compound) 1e-10 M, kcat 76.5 s^-1, Km(Dynorphin B (1-13)) 7.9e-05 ± 1.78e-05 M

Reaction: H2O + Dynorphin B (1-13) <-> Unknown + Leu-enkephalin-Arg-Arg (SABIO-RK)